Organism: Burkholderia pseudomallei (strain 668)

Member: Phosphatidylglycerol--prolipoprotein diacylglyceryl transferase, gene lgt (BURPS668_1023), UniProt A3N6V2, EC 2.5.1.145
  L-cysteinyl-[prolipoprotein] + a 1,2-diacyl-sn-glycero-3-phospho-(1'-sn-glycerol) = an S-1,2-diacyl-sn-glyceryl-L-cysteinyl-[prolipoprotein] + sn-glycerol 1-phosphate + H(+) [RHEA:56712]
  Location: Cell inner membrane; Multi-pass membrane protein
  Evidence for the pathway: by sequence model

Pathway: lipoprotein biosynthesis (diacylglyceryl transfer) (protein modification) in Burkholderia pseudomallei (strain 668).
